Pathway figure: Extracellular Vesicles: The Next Generation Theranostic Nanomedicine for Inflammatory Bowel Disease
Paper: Extracellular Vesicles: The Next Generation Theranostic Nanomedicine for Inflammatory Bowel Disease. De-feng Li, et al. Int J Nanomedicine. 2022;17:3893-3911. PMC9462519, F3

Caption: Biogenesis of plant-derived exosome-like nanoparticles and therapeutics application for IBD. (A) Vacuolar pathway; (B) MVBs pathway; (C) Exocytosis pathway by exocyst-positive organelle (EXPO).
